MNXR154885: Biomass: pigments and xanthophylls

Reaction: Pigment component of biomass = BIOMASS + 0.1707 Caloxanthin + 0.5691 heptadecane + 0.0569 Nostoxanthin + 0.0524 (3Z)-Phycocyanobilin + 0.1138 all-trans-beta-carotene + 0.2276 all-trans-zeaxanthin + 0.5691 Chlorophyll a
Not balanced or not checked.
Compounds:
- Pigment component of biomass (MNXM1092618; biggM:bm_pigm)
- BIOMASS (BIOMASS; mnx:BIOMASS)
- Caloxanthin (MNXM1092641; biggM:calxan)
- heptadecane (MNXM1093198; chebi:16148), C17H36, charge 0, SMILES CCCCCCCCCCCCCCCCC
- Nostoxanthin (MNXM1093443; biggM:nstxan)
- (3Z)-Phycocyanobilin (MNXM1094002; biggM:phycy)
- all-trans-beta-carotene (MNXM1108250; chebi:17579), C40H56, charge 0, SMILES CC1=C(/C=C/C(C)=C/C=C/C(C)=C/C=C/C=C(C)/C=C/C=C(C)/C=C/C2=C(C)CCCC2(C)C)C(C)(C)CCC1
- all-trans-zeaxanthin (MNXM1364630; chebi:27547), C40H56O2, charge 0, SMILES CC1=C(/C=C/C(C)=C/C=C/C(C)=C/C=C/C=C(C)/C=C/C=C(C)/C=C/C2=C(C)C[C@@H](O)CC2(C)C)C(C)(C)C[C@H](O)C1
- Chlorophyll a (MNXM736583; biggM:cholphya)

The same reaction in each source database:
- BiGG BIOMASS_PIGMENTS (Biomass: pigments and xanthophylls): Pigment component of biomass = BIOMASS + 0.1138 Beta-Carotene + 0.2276 Zeaxanthin + 0.5691 Chlorophyll a + 0.0524 (3Z)-Phycocyanobilin + 0.5691 Heptadecane + 0.1707 Caloxanthin + 0.0569 Nostoxanthin
